An enzyme

Reaction
  cyclohexylsulfamate + H2O = cyclohexylamine + sulfate

Reactions in KEGG
  Cyclohexylsulfamate + H2O <=> Cyclohexylamine + Sulfate (R02564)

Substrates
  cyclohexylsulfamate; H2O

Products
  cyclohexylamine; sulfate

Pathways
  Caprolactam degradation (map00930)
  Microbial metabolism in diverse environments (map01120)

The enzyme described above: cyclamate sulfohydrolase
EC 3.10.1.2
Class: Hydrolases > Acting on sulfur-nitrogen bonds > Acting on sulfur-nitrogen bonds (only sub-subclass identified to date)
Systematic name: cyclohexylsulfamate sulfohydrolase
Also called: cyclamate sulfamatase; cyclamate sulfamidase; cyclohexylsulfamate sulfamidase

Comment
  Also readily hydrolyses aliphatic sulfamates with 3 to 8 carbons.

History
  EC 3.10.1.2 created 1976, modified 1981

References
  Nimura T et al. Partial purification and some properties of cyclamate sulfamatase. J Biochem (Tokyo) 75:407-17 (1974) PMID:4209783
